Oda2006_TollLikeR (BioModels MODEL2463683119) (part 2 of 5)

Publication: PMID 16738560

- Complex(CBP/CREB/CRE site) (phosphorylated) [  ]: symbol s1096; protein
- Complex(AP-1 site/c-Jun) (phosphorylated, phosphorylated) [  ]: symbol s1255; gene
- Complex(AP-1 site/c-Fos/c-Jun) (phosphorylated, phosphorylated, phosphorylated, phosphorylated, phosphorylated, phosphorylated, phosphorylated, phosphorylated) [  ]: symbol s1257; gene
- IP_sub_3_endsub_R [ER]: symbol s1258; protein
- IP_sub_3_endsub_R* [ER]: symbol s1259; protein
- SERCA [ER]: symbol s1260; protein
- SERCA (phosphorylated) [ER]: symbol s1262; protein
- Ca_super_2+ [ER]: symbol s1263; ion
- CaM [ ]: symbol s1264; protein
- CaM* [ ]: symbol s1265; protein
- CaMKII [ ]: symbol s1266; protein
- Complex(CaM*/CaMKII) [ ]: symbol s1269; protein
- MAPKAPK2 [  ]: symbol s1114; protein
- MAPKAPK2 (phosphorylated) [  ]: symbol s1116; protein
- Complex(p22_super_phox/gp91_super_phox) [phagosome]: symbol s1274; protein
- importin _alpha_ 3 [  ]: symbol s1276; protein
- importin _alpha_ 4 [  ]: symbol s1277; protein
- HDAC3 [  ]: symbol s1292; protein
- NF-_kappa_ B_br_ (p65) [ ]: symbol s205; protein
- NF-_kappa_ B_br_ (p65) (phosphorylated, unknown, unknown, unknown, unknown, unknown, unknown, unknown) [  ]: symbol s1238; protein
- NF-_kappa_ B_br_ (p65) (phosphorylated, unknown, unknown, ubiquitinated, unknown, unknown, unknown, unknown, unknown) [  ]: symbol s1242; protein
- HDAC-1 [  ]: symbol s1294; protein
- HDAC-1* [  ]: symbol s1295; protein
- histone _br_deacetylation [  ]: symbol s1296; phenotype
- target gene_br_ex. Bcl-2 [  ]: symbol s1297; phenotype
- A20 [  ]: symbol s1298; gene
- A20 [  ]: symbol s1299; rna
- NF-_kappa_ B1 [  ]: symbol s1300; gene
- I_kappa_ B_alpha [  ]: symbol s1301; rna
- target genes_br_   ex. _beta_ -defensin2 [  ]: symbol s1303; phenotype
- target genes_br_   ex. cyclin D1 [  ]: symbol s1304; phenotype
- AP-1 site [  ]: symbol s1254; gene
- NUR77 [  ]: symbol s1305; gene
- target genes_br_   ex. ICER [  ]: symbol s1306; phenotype
- target genes_br_ex. IL-1, IL-8, IL-6, TNF_alpha_ , IFN_gamma_ , GM-CSF, M-CSF,_br_iNOS, COX2, MHC class I / II, E-selectin, _beta_ -defensin2 [  ]: symbol s1290; phenotype
- IRF7 [ ]: symbol s965; protein
- Complex(MyD88/IRF7/TRAF6) [ ]: symbol s967; protein
- Complex(MyD88/IRF7/TRAF6) (ubiquitinated) [ ]: symbol s970; protein
- IRF7 (phosphorylated) [ ]: symbol s971; protein
- I_kappa_ B_zeta [  ]: symbol s1310; gene
- I_kappa_ B_zeta [  ]: symbol s1311; protein
- IL-6 [  ]: symbol s1314; gene
- IL-6 [  ]: symbol s1315; rna
- elk-1 [  ]: symbol s1318; gene
- SRE [  ]: symbol s1319; gene
- Complex(SRE/Elk-1) (phosphorylated, phosphorylated) [  ]: symbol s1320; gene
- IRF7 (phosphorylated, phosphorylated) [  ]: symbol s1321; protein
- Complex(ISRE/IRF7) (phosphorylated, phosphorylated) [  ]: symbol s1322; protein
- TRIAD3A [ ]: symbol s957; protein
- PKAc [ ]: symbol s1375; protein
- IRAK1c [ ]: symbol s1382; protein
- Complex(IRAK1c/TOLLIP) [ ]: symbol s1383; protein
- IL-1RI [ ]: symbol s1389; protein
- IL-1_alpha [default]: symbol s1390; protein
- IL-1_beta [default]: symbol s1391; protein
- IL-1RI_br_ligand [default]: symbol s1392; protein
- Complex(IL-1RI_br_ligand/IL-1RI) [ ]: symbol s1394; protein
- Complex(IL-1RI_br_ligand/IL-1RI/IL-1RAcP) [ ]: symbol s1395; protein
- Complex(IL-1RI_br_ligand/IL-1RI/IL-1RAcP) (phosphorylated) [ ]: symbol s1398; protein
- Complex(RhoA*/GTP) [ ]: symbol s1400; protein
- Complex(Rac1*/GTP) [ ]: symbol s1402; protein
- actin_br_organization [ ]: symbol s1403; phenotype
- pre IL-1_alpha [ ]: symbol s1404; protein
- pre IL-1_beta [ ]: symbol s1405; protein
- calpain [ ]: symbol s1406; protein
- Complex(calpain/Ca_super_2+) [ ]: symbol s1408; protein
- ICE [ ]: symbol s1409; protein
- IL-1RAcP [ ]: symbol s1393; protein
- IL-1RII [ ]: symbol s1410; protein. PMID: 1833184
- Complex(IL-1RII/IL-1RAcP) [ ]: symbol s1411; protein
- IL-1ra [ ]: symbol s1412; protein
- a2382_degraded [ ]: symbol s1426; degraded
- Complex(IKK_alpha/IKK_beta/IKK_gamma/c-Src) [ ]: symbol s1429; protein
- p62 [ ]: symbol s1427; protein
- Complex(p62/PKC_zeta) [ ]: symbol s1438; protein
- Ajuba [ ]: symbol s1447; protein
- sIL-1RI [default]: symbol s1456; protein
- sIL-1RII [default]: symbol s1457; protein
- Complex(NF-_kappa_ B_br_(p50)/NF-_kappa_ B1_br_(p105)) [ ]: symbol s1196; protein
- Complex(NF-_kappa_ B_br_(p50)/NF-_kappa_ B_br_ (p65)/I_kappa_ B_alpha) [ ]: symbol s1206; protein
- Complex(NF-_kappa_ B_br_(p50)/NF-_kappa_ B_br_ (p65)) [ ]: symbol s1215; protein
- Complex(NF-_kappa_ B_br_(p50)/NF-_kappa_ B_br_ (p65)) (phosphorylated) [ ]: symbol s1219; protein
- Complex(NF-_kappa_ B_br_(p50)/NF-_kappa_ B_br_ (p65)/PKAc/I_kappa_ B_alpha__br_I_kappa_ B_beta) (unknown) [ ]: symbol s1224; protein
- Complex(NF-_kappa_ B_br_(p50)/NF-_kappa_ B_br_ (p65)/PKAc) (unknown) [ ]: symbol s1227; protein
- Complex(NF-_kappa_ B_br_(p50)/NF-_kappa_ B_br_ (p65)) (phosphorylated, phosphorylated, phosphorylated, phosphorylated) [  ]: symbol s1231; protein
- Complex(NF-_kappa_ B_br_(p50)/NF-_kappa_ B_br_ (p65)/I_kappa_ B_beta) [ ]: symbol s1232; protein
- Complex(NF-_kappa_ B_br_(p50)/NF-_kappa_ B_br_ (p65)/I_kappa_ B_beta) (phosphorylated, phosphorylated) [ ]: symbol s1234; protein
- Complex(NF-_kappa_ B_br_(p50)/NF-_kappa_ B_br_ (p65)/I_kappa_ B_beta) (phosphorylated, phosphorylated, ubiquitinated) [ ]: symbol s1235; protein
- Complex(NF-_kappa_ B_br_(p50)/NF-_kappa_ B_br_ (p65)/I_kappa_ B_beta) (phosphorylated, unknown, unknown, unknown, phosphorylated, phosphorylated) [  ]: symbol s1246; protein
- Complex(NF-_kappa_ B_br_(p50)/NF-_kappa_ B_br_ (p65)) (phosphorylated, phosphorylated, phosphorylated, phosphorylated, acetylated, acetylated, acetylated) [  ]: symbol s1283; protein
- Complex(_kappa_ B site/NF-_kappa_ B_br_ (p65)/NF-_kappa_ B_br_(p50)/CBP) (phosphorylated, unknown, unknown, unknown, acetylated, acetylated, acetylated) [  ]: symbol s1289; gene
- Complex(NF-_kappa_ B_br_(p50)/NF-_kappa_ B_br_ (p65)) (phosphorylated, phosphorylated, phosphorylated, phosphorylated, acetylated, acetylated, acetylated, acetylated, acetylated) [  ]: symbol s1293; protein
- Complex(NF-_kappa_ B_br_(p50)/I_kappa_ B_zeta) (phosphorylated) [  ]: symbol s1460; protein
- Complex(_kappa_ B site/NF-_kappa_ B_br_(p50)) (phosphorylated) [  ]: symbol s1464; gene
- target genes_br_ex. IFN_alpha_ /_beta [  ]: symbol s1308; phenotype
- IL-1_alpha [  ]: symbol s1465; gene
- IL-1_beta [  ]: symbol s1466; gene
- IL-1ra [  ]: symbol s1467; gene
- IL-1_alpha [  ]: symbol s1468; rna
- IL-1_beta [  ]: symbol s1469; rna
- MyD88 [ ]: symbol s1470; protein
- Complex(TIR domain/TIRAP/MyD88/IRAK4) [ ]: symbol s1471; protein
- Complex(TIR domain/MyD88/IRAK4) [ ]: symbol s1472; protein
- TIFA [ ]: symbol s1473; protein
- MKK6 (phosphorylated) [ ]: symbol s1474; protein
- p38_alpha_ MAPK (phosphorylated, phosphorylated) [ ]: symbol s1475; protein
- MKK3 (phosphorylated, phosphorylated) [ ]: symbol s1476; protein
- JNK (phosphorylated, phosphorylated) [ ]: symbol s1477; protein
- p38_beta_ 2MAPK (phosphorylated, phosphorylated) [ ]: symbol s1478; protein
- I_kappa_ B_alpha [ ]: symbol s1479; protein
- NF-_kappa_ B_br_(p50) [ ]: symbol s1480; protein
- I_kappa_ B_beta [ ]: symbol s1481; protein
- a399_degraded [ ]: symbol s1482; degraded
- I_kappa_ B_beta (phosphorylated, phosphorylated) [ ]: symbol s1483; protein
- dsRNA [ ]: symbol s1484; simple molecule
- IRF3 (phosphorylated, phosphorylated) [ ]: symbol s1485; protein
- A20 [ ]: symbol s1486; protein
- TOLLIP [ ]: symbol s1487; protein
- pellino3 [ ]: symbol s1488; protein
- GTP [ ]: symbol s1489; simple molecule
- GDP [ ]: symbol s1490; simple molecule
- Pi [ ]: symbol s1491; ion
- Akt (phosphorylated, phosphorylated) [ ]: symbol s1492; protein
- RKIP [ ]: symbol s1493; protein
- c-Src [ ]: symbol s1494; protein
- LPS [ ]: symbol s1495; simple molecule
- IL-1 [ ]: symbol s1496; protein
- ERK1_br_ERK2 (phosphorylated, phosphorylated) [ ]: symbol s1497; protein
- PKC_zeta [ ]: symbol s1498; protein
- PKC_zeta (phosphorylated) [ ]: symbol s1499; protein
- Ca_super_2+ [ ]: symbol s1501; ion
- SOCS1 [ ]: symbol s1502; protein
- apoptosis [ ]: symbol s1503; phenotype
- MAPKAPK2 (phosphorylated, phosphorylated) [ ]: symbol s1505; protein
- GSK3_beta [ ]: symbol s1506; protein
- NF-_kappa_ B1_br_(p105) (phosphorylated, ubiquitinated, phosphorylated) [ ]: symbol s1507; protein
- NF-_kappa_ B_br_(p50) (phosphorylated) [ ]: symbol s1508; protein
- Bcl-3 [ ]: symbol s1509; protein
- Complex(NF-_kappa_ B_br_(p50)/NF-_kappa_ B_br_ (p65)/I_kappa_ B_alpha) (phosphorylated, phosphorylated) [ ]: symbol s1510; protein
- Complex(NF-_kappa_ B_br_(p50)/NF-_kappa_ B_br_ (p65)/I_kappa_ B_alpha) (phosphorylated, phosphorylated, ubiquitinated, ubiquitinated) [ ]: symbol s1511; protein
- Complex(NF-_kappa_ B_br_(p50)/NF-_kappa_ B_br_ (p65)/I_kappa_ B_alpha) (phosphorylated, unknown, unknown, unknown) [ ]: symbol s1512; protein
- Complex(CaM*/CaMKII) (phosphorylated) [ ]: symbol s1513; protein
- IL-1_beta [ ]: symbol s1514; protein
- IL-1_alpha [ ]: symbol s1515; protein
- Complex(NF-_kappa_ B_br_(p50)/Bcl-3) (phosphorylated) [ ]: symbol s1516; protein
- p38_alpha_ MAPK (phosphorylated, phosphorylated) [  ]: symbol s1517; protein
- p38_beta_ 2MAPK (phosphorylated, phosphorylated) [  ]: symbol s1518; protein
- I_kappa_ B_beta [  ]: symbol s1519; protein
- I_kappa_ B_alpha [  ]: symbol s1520; protein
- I_kappa_ B_beta (phosphorylated, phosphorylated) [  ]: symbol s1521; protein
- IRF3 (phosphorylated, phosphorylated) [  ]: symbol s1522; protein
- ERK1_br_ERK2 (phosphorylated, phosphorylated) [  ]: symbol s1523; protein
- Akt (phosphorylated, phosphorylated) [  ]: symbol s1524; protein
- PKC_zeta (phosphorylated) [  ]: symbol s1525; protein
- PP2A_br_PP2B [  ]: symbol s1526; protein
- apoptosis [  ]: symbol s1527; phenotype
- CBP [  ]: symbol s1528; protein
- MKK3 (phosphorylated, phosphorylated) [  ]: symbol s1529; protein
- MKK6 (phosphorylated) [  ]: symbol s1530; protein
- MAPKAPK2 (phosphorylated, phosphorylated) [  ]: symbol s1531; protein
- JNK (phosphorylated, phosphorylated) [  ]: symbol s1532; protein
- GSK3_beta [  ]: symbol s1533; protein
- NF-_kappa_ B_br_(p50) [  ]: symbol s1534; protein
- Complex(NF-_kappa_ B_br_(p50)/NF-_kappa_ B_br_ (p65)/I_kappa_ B_alpha) (phosphorylated, phosphorylated) [  ]: symbol s1535; protein
- Complex(NF-_kappa_ B_br_(p50)/NF-_kappa_ B_br_ (p65)/I_kappa_ B_alpha) (phosphorylated, phosphorylated, ubiquitinated, ubiquitinated) [  ]: symbol s1536; protein
- Complex(NF-_kappa_ B_br_(p50)/NF-_kappa_ B_br_ (p65)/I_kappa_ B_alpha) (phosphorylated, unknown, unknown, unknown) [  ]: symbol s1537; protein
- Complex(CaM*/CaMKII) (phosphorylated) [  ]: symbol s1538; protein
- NF-_kappa_ B_br_(p50) (phosphorylated) [  ]: symbol s1539; protein
- Bcl-3 [  ]: symbol s1540; protein
- LPS [  ]: symbol s1541; simple molecule
- Complex(NF-_kappa_ B_br_(p50)/Bcl-3) (phosphorylated) [  ]: symbol s1542; protein
- IRAK1 [ ]: symbol s30; protein
- IRAK1 (phosphorylated, phosphorylated, ubiquitinated) [ ]: symbol s78; protein
- Complex(IRAK1/TRAF6/TIFA/Ubc13/Uev1A) (phosphorylated, phosphorylated) [ ]: symbol s139; protein
- Complex(TOLLIP/IRAK1) [ ]: symbol s293; protein
- Complex(IRAK1/IRAK4/MyD88/TIR domain) [ ]: symbol s302; protein
- Complex(IRAK1/IRAK4/MyD88/TIR domain) (phosphorylated) [ ]: symbol s317; protein
- Complex(IRAK1/IRAK4/MyD88/TIR domain) (phosphorylated, phosphorylated) [ ]: symbol s320; protein
- Complex(TRAF6/IRAK1/TIFA/Uev1A/Ubc13/IRAK4/MyD88/TIR domain) (phosphorylated, phosphorylated) [ ]: symbol s327; protein
- Complex(TIR domain/TIRAP/MyD88/IRAK4/IRAK1/TOLLIP) [ ]: symbol s344; protein
- Complex(TIR domain/TIRAP/MyD88/IRAK4/IRAK1/TOLLIP) (phosphorylated) [ ]: symbol s347; protein
- Complex(TIR domain/TIRAP/MyD88/IRAK4/IRAK1/TOLLIP) (phosphorylated, phosphorylated) [ ]: symbol s350; protein
- Complex(IRAK1/IRAK4/MyD88/TIRAP/TIR domain) (phosphorylated, phosphorylated) [ ]: symbol s354; protein
- Complex(IRAK1/TRAF6/TIFA/Uev1A/Ubc13/IRAK4/MyD88/TIRAP/TIR domain) (phosphorylated, phosphorylated) [ ]: symbol s361; protein
- Complex(IRAK1/TRAF6/TIFA/Ubc13/Uev1A) (phosphorylated, phosphorylated, ubiquitinated, ubiquitinated) [ ]: symbol s366; protein
- Complex(IRAK1/TRAF6/TIFA/Ubc13/Uev1A/TAB2_br_TAB3/TAK1/TAB1) (phosphorylated, phosphorylated, ubiquitinated, ubiquitinated) [ ]: symbol s373; protein
- Complex(IRAK1/TRAF6/TIFA/Ubc13/Uev1A/TAB2_br_TAB3/TAK1/TAB1) (phosphorylated, phosphorylated, ubiquitinated, ubiquitinated, phosphorylated, phosphorylated) [ ]: symbol s382; protein
- Complex(IRAK1/TRAF6/MEKK3/TIFA/Ubc13/Uev1A) (phosphorylated, phosphorylated, ubiquitinated, ubiquitinated) [ ]: symbol s611; protein
- Complex(IRAK1/TRAF6/ECSIT/TIFA/Ubc13/Uev1A) (phosphorylated, phosphorylated, ubiquitinated, ubiquitinated) [ ]: symbol s751; protein
- Complex(IRAK1/TRAF6/ASK1/TIFA/Ubc13/Uev1A) (phosphorylated, phosphorylated, ubiquitinated, ubiquitinated, phosphorylated) [ ]: symbol s921; protein
- Complex(TRAF6/MEKK3/IRAK1/TIFA/Ubc13/Uev1A) (ubiquitinated, phosphorylated, phosphorylated, phosphorylated, ubiquitinated) [ ]: symbol s928; protein
- Complex(pellino3/IRAK1) [ ]: symbol s1130; protein
- Complex(MyD88/IRAK4/TOLLIP/IRAK1/TIR domain) [ ]: symbol s1416; protein
- Complex(MyD88/IRAK4/TOLLIP/IRAK1/TIR domain) (phosphorylated) [ ]: symbol s1421; protein
- Complex(MyD88/IRAK4/TOLLIP/IRAK1/TIR domain) (phosphorylated, phosphorylated) [ ]: symbol s1425; protein
- Complex(Ajuba/TRAF6/p62/IRAK1/PKC_zeta/TIFA/Ubc13/Uev1A) (ubiquitinated, phosphorylated, phosphorylated, ubiquitinated) [ ]: symbol s1446; protein
- Complex(Ajuba/TRAF6/p62/IRAK1/PKC_zeta/TIFA/Ubc13/Uev1A) (ubiquitinated, phosphorylated, phosphorylated, ubiquitinated, phosphorylated) [ ]: symbol s1455; protein
- PKC_delta [ ]: symbol s1543; protein
- PKC_delta (phosphorylated) [ ]: symbol s1544; protein
- PKC_delta (phosphorylated, phosphorylated) [ ]: symbol s1545; protein
- PKC_delta_ * (phosphorylated, phosphorylated) [ ]: symbol s1546; protein
- Complex(PI3K(Vps34p)/PI3K(p150)) [ ]: symbol s486; protein
- Complex(PI3K(Vps34p)/PI3K(p150)/Rab5/GTP) [ ]: symbol s488; protein
- PI3K(Vps34p) [ ]: symbol s1053; protein
- ABIN [ ]: symbol s1547; protein
- Complex(ABIN/A20) [ ]: symbol s1548; protein

Reactions
1. re16: 2 MyD88 [ ] (s28) => MyD88 [ ] (s1470)
   PMID: 12888566
2. re17: 2 MD-2 [ ] (s23) => MD-2 [ ] (s35)
   PMID: 12642668 PMID: 15596121
3. re20 (heterodimer association): MD-2 [ ] (s23) + TLR4 [ ] => Complex(TLR4/MD-2) [ ]
   PMID: 11976338 PMID: 15596121
4. re22 (heterodimer association): TIRAP [ ] + TIR domain [ ] => Complex(TIRAP/TIR domain) [ ]
   catalysts: Complex(TLR2/TLR2 ligand) [ ], Complex(TLR4 ligand/TLR4/MD-2) [ ], Complex(TLR1/TLR2/TLR1/2 ligand) [ ], Complex(TLR6/TLR2/TLR2/6 ligand) [ ]
   PMID: 12447442 PMID: 12447441
5. re23 (heterodimer association): MyD88 [ ] (s1470) + Complex(TIRAP/TIR domain) [ ] => Complex(TIR domain/TIRAP/MyD88) [ ]
   PMID: 12447441 PMID: 12447442
6. re24 (heterodimer association): sTLR4 [ ] + MD-2 [ ] (s23) => Complex(MD-2/sTLR4) [ ]
   PMID: 15557191 PMID: 11976338 PMID: 11120784 PMID: 15928677
7. re26 (heterodimer association): TIR domain [ ] + MyD88 [ ] (s1470) => Complex(TIR domain/MyD88) [ ]
   catalysts: Complex(TLR1/TLR10/TLR1/10 ligand) [ ], Complex(TLR2/TLR10/TLR2/10 ligand) [ ], Complex(TLR10/TLR10 ligand) [ ], Complex(TLR11/TLR11 ligand) [ ], Complex(TLR5/TLR5 ligand) [ ], Complex(TLR9/TLR9 ligand) [late endosome], Complex(TLR7/TLR7 ligand) [endosome], Complex(TLR8/TLR8 ligand) [endosome], Complex(IL-1RI_br_ligand/IL-1RI/IL-1RAcP) [ ]
   PMID: 11323673 PMID: 12447442 PMID: 15001781 PMID: 15860593 PMID: 9430229 PMID: 9371760 PMID: 12447441
8. re27 (heterodimer association): IRAK4 [ ] + Complex(TIR domain/MyD88) [ ] => Complex(TIR domain/MyD88/IRAK4) [ ]
   PMID: 9430229
9. re32: TRAF6 [ ] (s31) => TRAF6 [ ] (s62)
   PMID: 15327770
10. re35 (heterodimer association): TAB2_br_TAB3 [ ] + TAB1 [ ] + TAK1 [ ] => Complex(TAB2_br_TAB3/TAK1/TAB1) [ ]
   PMID: 10882101 PMID: 14670075 PMID: 11460167 PMID: 8638164
11. re40: IRAK1 (phosphorylated, phosphorylated, ubiquitinated) [ ] => a153_degraded [ ]
   PMID: 12242293
12. re48: MKK6 [ ] => MKK6 (phosphorylated) [ ]
   catalysts: Complex(Ubc13/Uev1A/TRAF6/TAB2_br_TAB3/TAK1/TAB1) (ubiquitinated, phosphorylated, ubiquitinated, phosphorylated, phosphorylated) [ ], Complex(IRAK1/TRAF6/MEKK3/TIFA/Ubc13/Uev1A) (phosphorylated, phosphorylated, ubiquitinated, ubiquitinated) [ ], Complex(IRAK1/TRAF6/ASK1/TIFA/Ubc13/Uev1A) (phosphorylated, phosphorylated, ubiquitinated, ubiquitinated, phosphorylated) [ ]
   PMID: 11847341 PMID: 11438700 PMID: 10347227 PMID: 8974401
13. re49: p38_alpha_ MAPK [  ] => p38_alpha_ MAPK (phosphorylated, phosphorylated) [  ]
   possible catalyst: MKK4 (phosphorylated, phosphorylated) [ ]
   catalysts: MKK6 (phosphorylated) [  ], MKK3 (phosphorylated, phosphorylated) [  ]
   PMID: 9768359 PMID: 8861944 PMID: 8622669 PMID: 11847341 PMID: 11438700 PMID: 15917247 PMID: 9162092 PMID: 7535770
14. re50: p38_alpha_ MAPK [  ] => p38_alpha_ MAPK (phosphorylated, phosphorylated) [  ]
   catalyst: p38_alpha_ MAPK [  ]
   possible catalyst: Complex(Ubc13/Uev1A/TRAF6/TAB2_br_TAB3/TAK1/TAB1) (ubiquitinated, phosphorylated, ubiquitinated, phosphorylated, phosphorylated) [ ]
   PMID: 11847341 PMID: 11129660
15. re51: Elk-1 [  ] => Elk-1 (phosphorylated, phosphorylated) [  ]
   catalysts: p38_alpha_ MAPK (phosphorylated, phosphorylated) [  ], p38_beta_ 2MAPK (phosphorylated, phosphorylated) [  ], ERK1_br_ERK2 (phosphorylated, phosphorylated) [  ]
   PMID: 8622669 PMID: 8386592
16. re52: ATF2 [  ] => ATF2 (phosphorylated) [  ]
   catalysts: p38_alpha_ MAPK (phosphorylated, phosphorylated) [  ], p38_beta_ 2MAPK (phosphorylated, phosphorylated) [  ], JNK (phosphorylated, phosphorylated) [  ]
   PMID: 9207191 PMID: 8622669 PMID: 12663670 PMID: 15731050
17. re53: MKK3 [ ] => MKK3 (phosphorylated, phosphorylated) [ ]
   catalysts: Complex(Ubc13/Uev1A/TRAF6/TAB2_br_TAB3/TAK1/TAB1) (ubiquitinated, phosphorylated, ubiquitinated, phosphorylated, phosphorylated) [ ], Complex(IRAK1/TRAF6/MEKK3/TIFA/Ubc13/Uev1A) (phosphorylated, phosphorylated, ubiquitinated, ubiquitinated) [ ], MKK3 [ ], Complex(IRAK1/TRAF6/ASK1/TIFA/Ubc13/Uev1A) (phosphorylated, phosphorylated, ubiquitinated, ubiquitinated, phosphorylated) [ ]
   PMID: 11438700 PMID: 9162092 PMID: 8974401
18. re54: MKK4 [ ] => MKK4 (phosphorylated, phosphorylated) [ ]
   catalysts: Complex(Ubc13/Uev1A/TRAF6/TAB2_br_TAB3/TAK1/TAB1) (ubiquitinated, phosphorylated, ubiquitinated, phosphorylated, phosphorylated) [ ], Complex(IRAK1/TRAF6/MEKK3/TIFA/Ubc13/Uev1A) (phosphorylated, phosphorylated, ubiquitinated, ubiquitinated) [ ], MEKK1* [ ]
   PMID: 9162092
19. re55: MKK7 [ ] => MKK7 (phosphorylated, phosphorylated) [ ]
   catalysts: Complex(Ubc13/Uev1A/TRAF6/TAB2_br_TAB3/TAK1/TAB1) (ubiquitinated, phosphorylated, ubiquitinated, phosphorylated, phosphorylated) [ ], Complex(IRAK1/TRAF6/MEKK3/TIFA/Ubc13/Uev1A) (phosphorylated, phosphorylated, ubiquitinated, ubiquitinated) [ ], MEKK1* [ ]
   PMID: 10347227
20. re56: JNK [ ] => JNK (phosphorylated) [ ]
   catalyst: MKK4 (phosphorylated, phosphorylated) [ ]
   PMID: 11129660
21. re57: JNK (phosphorylated) [ ] => JNK (phosphorylated, phosphorylated) [ ]
   catalyst: MKK7 (phosphorylated, phosphorylated) [ ]
   PMID: 11129660
22. re64: Complex(Ubc13/Uev1A/TRAF6/TAB2_br_TAB3/TAK1/TAB1) (ubiquitinated, phosphorylated, phosphorylated) [ ] => Complex(Ubc13/Uev1A/TRAF6/TAB2_br_TAB3/TAK1/TAB1) (ubiquitinated, phosphorylated, ubiquitinated, phosphorylated) [ ]
   catalyst: Complex(Ubc13/Uev1A/TRAF6/TAB2_br_TAB3/TAK1/TAB1) (ubiquitinated, phosphorylated, phosphorylated) [ ]
   PMID: 14633987 PMID: 11460167
23. re65: Complex(Ubc13/Uev1A/TRAF6/TAB2_br_TAB3/TAK1/TAB1) (ubiquitinated, phosphorylated, ubiquitinated, phosphorylated) [ ] => Complex(Ubc13/Uev1A/TRAF6/TAB2_br_TAB3/TAK1/TAB1) (ubiquitinated, phosphorylated, ubiquitinated, phosphorylated, phosphorylated) [ ]
   catalyst: Complex(Ubc13/Uev1A/TRAF6/TAB2_br_TAB3/TAK1/TAB1) (ubiquitinated, phosphorylated, ubiquitinated, phosphorylated) [ ]
   possible catalysts: Complex(TIR domain/TIRAP/MyD88/IRAK4/IRAK2) [ ], Complex(pellino3/IRAK1) [ ]
   PMID: 15590691 PMID: 12242293 PMID: 11544529 PMID: 15917247
24. re68: Complex(Ubc13/Uev1A/TRAF6/TAB2_br_TAB3/TAK1/TAB1) (ubiquitinated, phosphorylated, ubiquitinated, phosphorylated, phosphorylated) [ ] => Complex(Ubc13/Uev1A/TRAF6/TAB2_br_TAB3/TAK1/TAB1) (ubiquitinated, phosphorylated, ubiquitinated, phosphorylated, phosphorylated, phosphorylated, phosphorylated, phosphorylated) [ ]
   catalyst: p38_alpha_ MAPK (phosphorylated, phosphorylated) [ ]
   PMID: 14592977 PMID: 15590691
25. re69: Complex(Ubc13/Uev1A/TRAF6/TAB2_br_TAB3/TAK1/TAB1) (ubiquitinated, phosphorylated, ubiquitinated, phosphorylated, phosphorylated, phosphorylated, phosphorylated, phosphorylated) [ ] => Complex(Ubc13/Uev1A/TRAF6/TAB2_br_TAB3/TAK1/TAB1) (ubiquitinated, phosphorylated, ubiquitinated, phosphorylated, phosphorylated, phosphorylated, phosphorylated) [ ]
   possible catalysts: Complex(Ubc13/Uev1A/TRAF6/TAB2_br_TAB3/TAK1/TAB1) (ubiquitinated, phosphorylated, ubiquitinated, phosphorylated, phosphorylated, phosphorylated, phosphorylated, phosphorylated) [ ], PP2C_beta_ -1 [ ], PP2C_epsilon [ ]
   PMID: 15590691
26. re70: 2 IKK_gamma [ ] (s118) => IKK_gamma [ ] (s186)
   PMID: 12612076
27. re71 (heterodimer association): IKK_alpha [ ] + IKK_gamma [ ] (s186) + IKK_beta [ ] => Complex(IKK_alpha/IKK_beta/IKK_gamma) [ ] (s188)
   PMID: 12612076
28. re72: Complex(IKK_alpha/IKK_beta/IKK_gamma) [ ] (s188) => Complex(IKK_alpha/IKK_beta/IKK_gamma) [ ] (s193)
   PMID: 12612076
29. re73: Complex(IKK_alpha/IKK_beta/IKK_gamma) [ ] (s193) => Complex(IKK_alpha/IKK_beta/IKK_gamma) (phosphorylated, phosphorylated) [ ]
   possible catalysts: Complex(TRAF6/PKR) (phosphorylated, phosphorylated) [ ], Complex(RIP2/NOD1*) [ ], Complex(RIP2/NOD2*) [ ], Complex(RIP1/TRAF6/TICAM1*) [ ]
   inhibitor: RKIP [ ]
   catalysts: Complex(RIP2/TRIP6/TRAF2) [ ], NIK (phosphorylated) [ ], Complex(Ubc13/Uev1A/TRAF6/TAB2_br_TAB3/TAK1/TAB1) (ubiquitinated, phosphorylated, ubiquitinated, phosphorylated, phosphorylated) [ ], MEKK1* [ ], Complex(CaM*/CaMKII) (phosphorylated) [ ], Complex(Ajuba/TRAF6/p62/IRAK1/PKC_zeta/TIFA/Ubc13/Uev1A) (ubiquitinated, phosphorylated, phosphorylated, ubiquitinated, phosphorylated) [ ]
   PMID: 10187861 PMID: 11460167 PMID: 11129660 PMID: 10675530 PMID: 11438700 PMID: 10848580 PMID: 14530355 PMID: 15502405 PMID: 11585904 PMID: 9520401 PMID: 11463746 PMID: 11087742 PMID: 15771576 PMID: 15657077 PMID: 10195894 PMID: 11470799 PMID: 10022904
30. re77: p38_beta_ 2MAPK [  ] => p38_beta_ 2MAPK (phosphorylated, phosphorylated) [  ]
   possible catalyst: MKK4 (phosphorylated, phosphorylated) [ ]
   catalysts: MKK6 (phosphorylated) [  ], MKK3 (phosphorylated, phosphorylated) [  ]
   PMID: 11438700 PMID: 15917247 PMID: 9162092 PMID: 7535770 PMID: 9768359
31. re84 (transport): I_kappa_ B_beta [ ] => I_kappa_ B_beta [  ]
   PMID: 8816457 PMID: 9271416
32. re85 (transport): I_kappa_ B_alpha [ ] => I_kappa_ B_alpha [  ] (protein)
   PMID: 9057089
33. re89: I_kappa_ B_beta [ ] => I_kappa_ B_beta (phosphorylated, phosphorylated) [ ]
   catalyst: CKII [ ]
   PMID: 8887627 PMID: 9271416
34. re90 (transport): I_kappa_ B_beta (phosphorylated, phosphorylated) [ ] => I_kappa_ B_beta (phosphorylated, phosphorylated) [  ]
35. re100: I_kappa_ B_alpha (phosphorylated, phosphorylated, ubiquitinated, ubiquitinated) [ ] => a454_degraded [ ]
   PMID: 11983155
36. re104: TICAM2 [ ] => TICAM2* [ ]
   catalyst: Complex(TLR4 ligand/TLR4/MD-2) [ ]
   PMID: 14556004 PMID: 14517278 PMID: 14519765 PMID: 12855817
37. re105: TICAM1 [ ] => TICAM1* [ ]
   catalysts: TICAM2* [ ], Complex(TLR3/TLR3 ligand) [vesicle]
   PMID: 12539043 PMID: 14517278 PMID: 12855817 PMID: 12872135
38. re106: 2 PKR [ ] (s265) => PKR [ ] (s266)
   catalyst: dsRNA [ ]
   possible catalyst: TICAM1* [ ]
   PMID: 11337501 PMID: 15611612
39. re107: PKR [ ] (s266) => PKR (phosphorylated, phosphorylated) [ ]
   catalyst: PKR [ ] (s266)
   PMID: 9528799 PMID: 11337501
40. re108: eIF2_alpha [ ] => eIF2_alpha (phosphorylated) [ ]
   catalyst: PKR (phosphorylated, phosphorylated) [ ]
   PMID: 10432301
41. re109 (inhibition): eIF2_alpha (phosphorylated) [ ] => protein_br_systhesis [ ]
42. re110 (heterodimer association): TRAF6 [ ] (s62) + PKR (phosphorylated, phosphorylated) [ ] => Complex(TRAF6/PKR) (phosphorylated, phosphorylated) [ ]
   PMID: 15121867
43. re112: 2 IRF3 (phosphorylated, phosphorylated) [ ] (s276) => IRF3 (phosphorylated, phosphorylated) [ ] (s1485)
   PMID: 10082512
44. re113 (transport): IRF3 (phosphorylated, phosphorylated) [ ] (s1485) => IRF3 (phosphorylated, phosphorylated) [  ]
   PMID: 10082512
45. re114 (heterodimer association): ISRE [  ] + IRF3 (phosphorylated, phosphorylated) [  ] => Complex(ISRE/IRF3) (phosphorylated, phosphorylated) [  ]
   possible catalyst: Akt (phosphorylated, phosphorylated) [  ]
   PMID: 15502848
46. re115 (unknown transition): IRF3 [ ] => IRF3 (phosphorylated) [ ]
   PMID: 10082512
47. re116: IRF3 (phosphorylated) [ ] => IRF3 (phosphorylated, phosphorylated) [ ] (s276)
   inhibitor: A20 [ ]
   catalysts: TBK1* [ ], IKK_epsilon_ * [ ]
   PMID: 14703513 PMID: 15661910 PMID: 12692549 PMID: 14679297 PMID: 10082512
48. re117: IKK_epsilon [ ] => IKK_epsilon_ * [ ]
   catalyst: TICAM1* [ ]
   PMID: 12692549 PMID: 12702806
49. re118: TBK1 [ ] => TBK1* [ ]
   catalyst: TICAM1* [ ]
   possible catalyst: Complex(TLR3/TLR3 ligand) (phosphorylated, phosphorylated) [vesicle]
   PMID: 12692549 PMID: 12702806 PMID: 14530355 PMID: 15502848